MNXR169108: reaction in the MetaNetX namespace

Reaction: dioctanoylglycerol + octanoate = 1,2,3-trioctanoylglycerol + H2O
Not balanced or not checked.
Compounds:
- dioctanoylglycerol (MNXM730423; chebi:88066), C11H20O4*2, charge 0, SMILES [*]OCC(COC(=O)CCCCCCC)O[*]
- octanoate (MNXM750; chebi:25646), C8H15O2, charge -1, SMILES CCCCCCCC(=O)[O-]
- 1,2,3-trioctanoylglycerol (MNXM87785; chebi:76978), C27H50O6, charge 0, SMILES CCCCCCCC(=O)OCC(COC(=O)CCCCCCC)OC(=O)CCCCCCC
- H2O (WATER; mnx:WATER), H2O, charge 0, SMILES [H]O[H]

The same reaction in each source database:
- Rhea 47864: 1,2,3-trioctanoylglycerol + H2O = dioctanoylglycerol + octanoate + H(+)
